MNXR184498: reaction in the MetaNetX namespace

Reaction: 3,4-dihydroxybenzaldehyde (MNXM2779) + Flavin (MNXM729101) + H2O (WATER) = 4-hydroxybenzaldehyde (MNXM577) + Reduced flavin (MNXM728242) + O2 (MNXM735438)
Not balanced or not checked.
Compounds:
- 3,4-dihydroxybenzaldehyde (MNXM2779; chebi:50205), C7H6O3, charge 0, SMILES O=CC1=CC=C(O)C(O)=C1
- Flavin (MNXM729101; seedM:cpd11630), C12H9N4O2*, charge 0, SMILES [*]N1C2=CC(C)=C(C)C=C2N=C2C(=O)NC(=O)N=C21
- H2O (WATER; mnx:WATER), H2O, charge 0, SMILES [H]O[H]
- 4-hydroxybenzaldehyde (MNXM577; chebi:17597), C7H6O2, charge 0, SMILES O=CC1=CC=C(O)C=C1
- Reduced flavin (MNXM728242; seedM:cpd21035), C12H11N4O2*, charge 0, SMILES [*]N1C2=CC(C)=C(C)C=C2NC2C(=O)NC(=O)N=C21
- O2 (MNXM735438; chebi:15379), O2, charge 0, SMILES O=O

The same reaction in each source database:
- ModelSEED rxn42233: O2 + p-Hydroxybenzaldehyde + Reduced flavin = H2O + H+ + Flavin + Protocatechualdehyde
